MNXR138920: Tungsten pterin cofactor synthase

Reaction: adenylyl-molybdopterin + tungstate = Tungsten binding cofactor + AMP + Cu(2+) + H2O
Not balanced or not checked.
Compounds:
- adenylyl-molybdopterin (MNXM1369016; chebi:62727), C20H23N10O12P2S2, charge -3, SMILES NC1=NC2=C(N[C@H]3C(S)=C([S-])[C@@H](COP(=O)([O-])OP(=O)([O-])OC[C@H]4O[C@@H](N5C=NC6=C5N=CN=C6N)[C@H](O)[C@@H]4O)O[C@H]3N2)C(=O)N1
- tungstate (MNXM741004; chebi:46502), O4W, charge -2, SMILES O=[W](=O)([O-])[O-]
- Tungsten binding cofactor (MNXM148528; biggM:wco)
- AMP (MNXM728294; chebi:456215), C10H12N5O7P, charge -2, SMILES NC1=NC=NC2=C1N=CN2[C@@H]1O[C@H](COP(=O)([O-])[O-])[C@@H](O)[C@H]1O
- Cu(2+) (MNXM731166; chebi:29036), Cu, charge 2, SMILES [Cu+2]
- H2O (WATER; mnx:WATER), H2O, charge 0, SMILES [H]O[H]

The same reaction in each source database:
- BiGG WCOS (Tungsten pterin cofactor synthase): AMP C10H12N5O7P + Copper + H2O H2O + Tungsten binding cofactor = 2 H+ + Adenylated molybdopterin + Tungstate
